# Vascular endothelial growth factor receptor 3 (gene FLT4, UniProt P35916, HMDBP01160, locus 5q35.3); also called FLT-4, Fms-like tyrosine kinase 4, Tyrosine-protein kinase receptor FLT4, VEGFR-3

Organism: Homo sapiens
Type: enzyme
EC: 2.7.10.1
Location: Membrane; Single-pass type I membrane protein
General function: Involved in protein kinase activity
Specific function: Receptor for VEGFC. Has a tyrosine-protein kinase activity
Domains: Pkinase_Tyr (PF07714), I-set (PF07679)

## Associated metabolites
Adenosine triphosphate; ADP; Sorafenib (PMID 16133532, 16757355, 17296815, 16474853, 16729906); Sunitinib (PMID 17367763, 17605814, 16685460, 17296815, 15688612)

## Gene Ontology
Component: integral to plasma membrane; membrane; cell part; membrane part; intrinsic to membrane; integral to membrane
Function: protein kinase activity; protein tyrosine kinase activity; transmembrane receptor protein tyrosine kinase activity; growth factor binding; vascular endothelial growth factor receptor activity; kinase activity; nucleoside binding; transferase activity, transferring phosphorus-containing groups; purine nucleoside binding; transferase activity; adenyl nucleotide binding; catalytic activity; binding; adenyl ribonucleotide binding; atp binding; protein binding
Process: transmembrane receptor protein tyrosine kinase signaling pathway; enzyme linked receptor protein signaling pathway; metabolic process; vascular endothelial growth factor receptor signaling pathway; regulation of cell proliferation; positive regulation of cell proliferation; protein amino acid phosphorylation; phosphorylation; cell surface receptor linked signaling pathway; signaling pathway; signaling; biological regulation; phosphate metabolic process; phosphorus metabolic process; regulation of biological process; cellular metabolic process; regulation of cellular process

## References
PMID 18083107, PMID 15340161, PMID 16335952, PMID 17344846, PMID 1327515, PMID 1319394, PMID 8386825, PMID 8700872, PMID 1310071, PMID 9817924, PMID 10856194, PMID 10835628, PMID 11807987